MNXR172563: tropinone reductase I

Reaction: 4-methylcyclohexanone + H(+) + NADPH = NADP(+) + 4-methylcyclohexan-1-ol
Mass and charge balanced.
EC numbers: 1.1.1; 1.1.1.206 (tropinone reductase I)

The same reaction in each source database:
- SABIO-RK 14731: H+ + NADPH + 4-Methylcyclohexanone = NADP+ + 4-Methylcyclohexanol
